B-cell receptor CD22 (gene CD22, UniProt Q9N1E6, HMDBP14338); also called Sialic acid-binding Ig-like lectin 2, Siglec-2

Organism: Pan troglodytes
Specific function: Mediates B-cell B-cell interactions. May be involved in the localization of B-cells in lymphoid tissues. Binds sialylated glycoproteins; one of which is CD45. Preferentially binds to alpha-2,6-linked sialic acid (By similarity). Upon ligand-induced tyrosine phosphorylation in the immune response seems to be involved in regulation of B-cell antigen receptor signaling. Plays a role in positive regulation through interaction with Src family tyrosine kinases and may also act as an inhibitory receptor by recruiting cytoplasmic phosphatases via their SH2 domains that block signal transduction through dephosphorylation of signaling cascade key molecules.
Domains: C2-set_2 (PF08205)

Gene Ontology
Biological process: B cell activation; regulation of B cell proliferation; negative regulation of B cell receptor signaling pathway; cell adhesion
Cellular component: recycling endosome; integral to plasma membrane; external side of plasma membrane; early endosome
Molecular function: sialic acid binding; protein phosphatase binding; CD4 receptor binding; carbohydrate binding

References
PMID 10722703